Reaction: trichloroethene = trans-1,2-dichloroethene + chloride
Not balanced or not checked.
Compounds:
- trichloroethene (MNXM1198; chebi:16602), C2HCl3, charge 0, SMILES ClC=C(Cl)Cl
- trans-1,2-dichloroethene (MNXM729299; chebi:29027), C2H2Cl2, charge 0, SMILES Cl/C=C/Cl
- chloride (MNXM735978; chebi:17996), Cl, charge -1, SMILES [Cl-]

The same reaction in each source database:
- KEGG: Trichloroethene + 2 H+ <=> trans-1,2-Dichloroethene + Hydrochloric acid
- ModelSEED: H+ + TCE = Cl- + trans-1,2-Dichloroethene

Names: R05500; tetrachloroethene reductive dehalogenase
EC numbers: 1.21.99.5 (tetrachloroethene reductive dehalogenase); 1.97.1.8 (Transferred entry: 1.21.99.5)
Source identifiers: KEGG R05500, ModelSEED rxn03791
MetaNetX MNXR109636
